Curated chemical-gene interactions, Comparative Toxicogenomics Database
Organism: Rattus norvegicus

Effects on cell and tissue processes:
- the compound inhibits the reaction [Camptothecin results in increased apoptotic process], in Cerebral Cortex, Neurons, Cells, Cultured (PMID 11261509)
- the compound inhibits the reaction [homocysteic acid results in increased apoptotic process], in Cerebral Cortex, Neurons, Cells, Cultured (PMID 11261509)

Compound: Chromomycin A3 (MeSH D014128)
